Prkcg (MGI:MGI:97597)
Organism: Mus musculus
Type: Gene Ontology causal activity model

Annotated activities:
- Prkcg acts causally upstream of or within chemosensory behavior [mutant phenotype: PMID 11606660]
- Prkcg acts causally upstream of or within regulation of phagocytosis [mutant phenotype: PMID 15006698]
- Prkcg has protein serine/threonine/tyrosine kinase activity [sequence orthology: PMID 22797923]
Other statements:
- Prkcg (located in cell-cell junction) [direct assay: PMID 23793062]
- Prkcg (located in cytoplasm (part of 2-cell stage embryo)) [direct assay: PMID 10882525]
- Prkcg (located in cytoplasm (part of 4-8 cell stage embryo)) [direct assay: PMID 10882525]
- Prkcg (located in cytoplasm (part of Purkinje cell; part of cerebellum)) [direct assay: PMID 11549583]
- Prkcg (located in cytoplasm) [direct assay: PMID 14613966]
- Prkcg (located in dendrite (part of cerebellum; part of Purkinje cell)) [direct assay: PMID 11549583]
- Prkcg (located in nucleus (part of 2-cell stage embryo)) [direct assay: PMID 10882525]
- Prkcg (located in nucleus) [direct assay: PMID 14613966]
- Prkcg (located in plasma membrane (part of compacted morula)) [direct assay: PMID 10882525]
- Prkcg (located in postsynaptic density) [direct assay: PMID 17114649]